2-amino-5-carboxymuconate-6-semialdehyde (cpd24194) in ModelSEED biochemistry

formula C7H6NO5, charge -1, mass 185.0; SMILES [NH3+]/C(=C/C=C(/C=O)C(=O)[O-])C(=O)[O-]; InChIKey DFTXITSJQUCPBX-AGRHYVPTSA-M

Synonyms: (2E,4Z)-2-amino-5-carboxymuconate-6-semialdehyde; (2E,4Z)-2-amino-5-carboxymuconic-6-semialdehyde; (2Z,4E)-5-amino-2-formylhexa-2,4-dienedioate; 2-amino-5-carboxymuconic-6-semialdehyde

MetaCyc CPD-14131

Formed in:
- O2 + 4-amino-3-hydroxybenzoate => 2-amino-5-carboxymuconate-6-semialdehyde (rxn23408, EC 1.13.11.-)
Consumed in:
- H2O + 2-amino-5-carboxymuconate-6-semialdehyde => NH3 + 2-hydroxy-5-carboxymuconate-6-semialdehyde (rxn23409, EC 3.5.99.-)
- 2-amino-5-carboxymuconate-6-semialdehyde => H2O + H+ + 2,5-pyridinedicarboxylate (rxn23416)